A KEGG ortholog group

Pathways
  Thermogenesis (map04714)

Diseases
  Cytochrome c oxidase (COX) deficiency (H01368)

Functional classification
  KEGG Orthology (KO) > Brite Hierarchies > Protein families: genetic information processing > Mitochondrial biogenesis
  Mitochondrial biogenesis > Mitochondrial quality control factors > Mitochondrial respiratory chain complex assembly factors > Complex-IV assembly factors

This ortholog is cytochrome c oxidase assembly protein subunit 16.
KEGG ortholog K18182
Symbol: COX16

Genes in model organisms
  Homo sapiens (human): COX16
  Mus musculus (house mouse): Cox16
  Drosophila melanogaster (fruit fly): l(3)neo43
  Saccharomyces cerevisiae (budding yeast): COX16
  Arabidopsis thaliana (thale cress): AT4G14145
  Rattus norvegicus (rat): Cox16
  Danio rerio (zebrafish): cox16
  Schizosaccharomyces pombe (fission yeast): cox16
  Oryza sativa japonica (Japanese rice): 4332489

References
  Carlson CG et al. COX16 encodes a novel protein required for the assembly of cytochrome oxidase in Saccharomyces cerevisiae. J Biol Chem 278:3770-5 (2003) doi:10.1074/jbc.M209893200
